Organism: Streptomyces clavuligerus

Member: 3'-hydroxymethylcephem-O-carbamoyltransferase, gene cmcH, UniProt O85728, EC 2.1.3.-
  Function: Catalyzes the carbamoylation reaction in the cephamycin biosynthesis.
Member: L-lysine-epsilon aminotransferase, gene lat, UniProt Q01767, EC 2.6.1.36
  L-lysine + 2-oxoglutarate => (S)-2-amino-6-oxohexanoate + L-glutamate [RHEA:21200] PMID:17288446, PMID:8579831, PMID:8900065, PMID:9172431
  Cofactors: pyridoxal 5'-phosphate
  Regulation: Activity is induced in the presence of high concentrations of lysine, but not by L-alpha-aminoadipic acid (PubMed:8900065). Not repressed by ammonium ions (PubMed:9172431).
  Function: Catalyzes the transfer of the terminal amino group of L-lysine to alpha-ketoglutarate to yield L-glutamate and 2-aminoadipate 6-semialdehyde ((S)-2-amino-6-oxohexanoate), which is spontaneously converted to the dehydrated form 1-piperideine 6-carboxylate (PubMed:17288446, PubMed:8579831, PubMed:8900065, PubMed:9172431). Shows a high specificity for L-lysine as substrate although L-ornithine can also be used, leading to the formation of an o-aminobenzaldehyde reactive compound (PubMed:9172431). Only cis-oxaloacetate and pyruvate can replace alpha-ketoglutarate, but with very low efficiency (PubMed:9172431).
  Evidence for the pathway: experimental (PMID:8579831, PMID:7881554, PMID:9172431)

Pathway: cephamycin C biosynthesis (antibiotic biosynthesis) in Streptomyces clavuligerus.
